Orthogonal Functional Genomic and Proteomic Analyses Nominate AKT Activation as an Actionable Consequence of Selinexor Treatment
P2RY2-AKT activation is a therapeutically actionable consequence of XPO1 inhibition in acute myeloid leukemia. Kevin H. Lin, et al. Nat Cancer. ;3(7):837-851. PMC9949365, F1

a) Experimental strategy for parallel assessment of cell-beneficial and cell-detrimental effects of nuclear export inhibition with the XPO1 inhibitor, selinexor. Pooled CRISPR-Cas9 screening in OCI-AML2 cells treated with selinexor reveals genetic modifiers of drug sensitivity. Reverse phase protein array (RPPA) analysis in selinexor treated OCI-AML2 cells reveals drug-responsive protein and phosho-protein expression.b) Selinexor depletion gene scores ranked from most depleted to most enriched in the selinexor versus vehicle treated populations. Scoring genes in the PI3K/AKT pathway are annotated as sensitizers (orange, depleted in the selinexor population) or resisters (blue, enriched in the selinexor population). Screens conducted as n = 2 independent replicates with n = 5 sgRNAs per gene.c) Volcano plot depicting differential expression for 160 RPPA probes following 48 hours of selinexor treatment relative to statistical significance in dataset. Annotated probes comprise pathways with decreased expression (blue) or increased expression (orange). RPPA expression analysis conducted as n = 3 independent experiments. P-values computed by multiple unpaired (two-sided) t-tests.d) Schematic relating PI3K/AKT pathway members to selinexor depletion gene scores and RPPA expression. Genes scoring as selinexor sensitizers are shaded in orange; genes scoring as selinexor resisters are shaded in blue; genes absent from library not shaded. Phosphorylated proteins with selinexor-induced increased (orange) RPPA expression are indicated.

Text mining of the figure suggests these Homo sapiens genes: XPO1, PIK3R5, MTOR, PDPK1, AKT3, AKT2, RICTOR, PIK3CG, MAPKAP1, PTEN, KY, DEPTOR, GSK3B, TSC2, TSC1, PLK1, FADD
